# GNA14
Organism: Homo sapiens
Identifier: O95837
Protein name: Guanine nucleotide-binding protein subunit alpha-14

Regulation collected from pathway and interaction resources:
OPRL1 (Nociceptin receptor) activates GNA14 [HPRD, SIGNOR, SPIKE; PMID 9862775, 31160049, 16189514]
ADRB2 (Beta-2 adrenergic receptor) activates GNA14 [HPRD, SIGNOR; PMID 7797501, 31160049]
SSTR2 (Somatostatin receptor type 2) activates GNA14 [HPRD, SIGNOR; PMID 11264236, 31160049]
ADORA2A (Adenosine receptor A2a) activates GNA14 [SIGNOR; PMID 31160049]
ADORA2B (Adenosine receptor A2b) activates GNA14 [SIGNOR; PMID 31160049]
ADRA1A (Alpha-1A adrenergic receptor) activates GNA14 [SIGNOR, Wang; PMID 31160049]
ADRA1B (Alpha-1B adrenergic receptor) activates GNA14 [SIGNOR, Wang; PMID 31160049]
ADRA1D (Alpha-1D adrenergic receptor) activates GNA14 [SIGNOR, Wang; PMID 31160049]
ADRB1 (Beta-1 adrenergic receptor) activates GNA14 [SIGNOR; PMID 31160049]
AGTR1 (Type-1 angiotensin II receptor) activates GNA14 [SIGNOR, Wang; PMID 31160049]
APLNR (Apelin receptor) activates GNA14 [SIGNOR; PMID 31160049]
BDKRB1 (B1 bradykinin receptor) activates GNA14 [SIGNOR, Wang; PMID 31160049]
BDKRB2 (B2 bradykinin receptor) activates GNA14 [SIGNOR, Wang; PMID 31160049]
CCKAR (Cholecystokinin receptor type A) activates GNA14 [SIGNOR, Wang; PMID 31160049]
CCKBR (Gastrin/cholecystokinin type B receptor) activates GNA14 [SIGNOR, Wang; PMID 31160049]
CHRM1 (Muscarinic acetylcholine receptor M1) activates GNA14 [SIGNOR, Wang; PMID 31160049]
CHRM2 (Muscarinic acetylcholine receptor M2) activates GNA14 [HPRD, Wang; PMID 7797501]
CHRM3 (Muscarinic acetylcholine receptor M3) activates GNA14 [SIGNOR, Wang; PMID 31160049]
CHRM5 (Muscarinic acetylcholine receptor M5) activates GNA14 [SIGNOR; PMID 31160049]
CNR1 (Cannabinoid receptor 1) activates GNA14 [SIGNOR; PMID 31160049]
CYSLTR1 (Cysteinyl leukotriene receptor 1) activates GNA14 [SIGNOR, Wang; PMID 31160049]
CYSLTR2 (Cysteinyl leukotriene receptor 2) activates GNA14 [SIGNOR, Wang; PMID 31160049]
DRD1 (Dopamine receptor D1) activates GNA14 [SIGNOR; PMID 31160049]
DRD5 (Dopamine receptor D5) activates GNA14 [SIGNOR; PMID 31160049]
EDNRA (Endothelin-1 receptor) activates GNA14 [SIGNOR, Wang; PMID 31160049]
EDNRB (Endothelin receptor type B) activates GNA14 [SIGNOR, Wang; PMID 31160049]
F2R (Proteinase-activated receptor 1) activates GNA14 [SIGNOR, Wang; PMID 31160049]
F2RL1 (Proteinase-activated receptor 2) activates GNA14 [SIGNOR; PMID 31160049]
F2RL2 (Proteinase-activated receptor 3) activates GNA14 [SIGNOR; PMID 31160049]
F2RL3 (Proteinase-activated receptor 4) activates GNA14 [SIGNOR, Wang; PMID 31160049]
FFAR4 (Free fatty acid receptor 4) activates GNA14 [SIGNOR; PMID 31160049]
FPR1 (N-formyl peptide receptor 1) activates GNA14 [SIGNOR; PMID 31160049]
FPR2 (N-formyl peptide receptor 2) activates GNA14 [SIGNOR; PMID 31160049]
GALR2 (Galanin receptor type 2) activates GNA14 [SIGNOR; PMID 31160049]
GALR3 (Galanin receptor type 3) activates GNA14 [SIGNOR; PMID 31160049]
GHSR (Growth hormone secretagogue receptor type 1) activates GNA14 [SIGNOR; PMID 31160049]
GNRHR (Gonadotropin-releasing hormone receptor) activates GNA14 [SIGNOR; PMID 31160049]
GPR119 (Glucose-dependent insulinotropic receptor) activates GNA14 [SIGNOR; PMID 31160049]
GPR132 (Probable G protein-coupled receptor 132) activates GNA14 [SIGNOR; PMID 31160049]
GRPR (Gastrin-releasing peptide receptor) activates GNA14 [SIGNOR, Wang; PMID 31160049]
HCRTR1 (Orexin/Hypocretin receptor type 1) activates GNA14 [SIGNOR; PMID 31160049]
HCRTR2 (Orexin receptor type 2) activates GNA14 [SIGNOR; PMID 31160049]
HRH1 (Histamine H1 receptor) activates GNA14 [SIGNOR, Wang; PMID 31160049]
HRH2 (Histamine H2 receptor) activates GNA14 [SIGNOR; PMID 31160049]
HTR1A (5-hydroxytryptamine receptor 1A) activates GNA14 [SIGNOR; PMID 31160049]
HTR1B (5-hydroxytryptamine receptor 1B) activates GNA14 [SIGNOR; PMID 31160049]
HTR1D (5-hydroxytryptamine receptor 1D) activates GNA14 [SIGNOR; PMID 31160049]
HTR2A (5-hydroxytryptamine receptor 2A) activates GNA14 [SIGNOR, Wang; PMID 31160049]
HTR2B (5-hydroxytryptamine receptor 2B) activates GNA14 [SIGNOR, Wang; PMID 31160049]
HTR2C (5-hydroxytryptamine receptor 2C) activates GNA14 [SIGNOR, Wang; PMID 31160049]
HTR4 (5-hydroxytryptamine receptor 4) activates GNA14 [SIGNOR; PMID 31160049]
HTR6 (5-hydroxytryptamine receptor 6) activates GNA14 [SIGNOR; PMID 31160049]
HTR7 (5-hydroxytryptamine receptor 7) activates GNA14 [SIGNOR; PMID 31160049]
KISS1R (KiSS-1 receptor) activates GNA14 [SIGNOR; PMID 31160049]
LPAR1 (Lysophosphatidic acid receptor 1) activates GNA14 [SIGNOR; PMID 31160049]
LPAR2 (Lysophosphatidic acid receptor 2) activates GNA14 [SIGNOR, Wang; PMID 31160049]
LPAR3 (Lysophosphatidic acid receptor 3) activates GNA14 [SIGNOR, Wang; PMID 31160049]
LPAR4 (Lysophosphatidic acid receptor 4) activates GNA14 [SIGNOR; PMID 31160049]
LPAR6 (Lysophosphatidic acid receptor 6) activates GNA14 [SIGNOR; PMID 31160049]
LTB4R (Leukotriene B4 receptor 1) activates GNA14 [SIGNOR; PMID 31160049]
MC1R (Melanocyte-stimulating hormone receptor) activates GNA14 [SIGNOR; PMID 31160049]
MC3R (Melanocortin receptor 3) activates GNA14 [SIGNOR; PMID 31160049]
MC4R (Melanocortin receptor 4) activates GNA14 [SIGNOR; PMID 31160049]
MC5R (Melanocortin receptor 5) activates GNA14 [SIGNOR; PMID 31160049]
MCHR2 (Melanin-concentrating hormone receptor 2) activates GNA14 [SIGNOR; PMID 31160049]
MLNR (Motilin receptor) activates GNA14 [SIGNOR; PMID 31160049]
MRGPRX1 (Mas-related G protein-coupled receptor member X1) activates GNA14 [SIGNOR; PMID 31160049]
MRGPRX2 (Mas-related G protein-coupled receptor member X2) activates GNA14 [SIGNOR; PMID 31160049]
NMBR (Neuromedin-B receptor) activates GNA14 [SIGNOR; PMID 31160049]
NMUR1 (Neuromedin-U receptor 1) activates GNA14 [SIGNOR; PMID 31160049]
NMUR2 (Neuromedin-U receptor 2) activates GNA14 [SIGNOR; PMID 31160049]
OPRD1 (Delta-type opioid receptor) activates GNA14 [SIGNOR; PMID 31160049]
OXGR1 (2-oxoglutarate receptor 1) activates GNA14 [SIGNOR; PMID 31160049]
OXTR (Oxytocin receptor) activates GNA14 [SIGNOR, Wang; PMID 31160049]
P2RY10 (Putative P2Y purinoceptor 10) activates GNA14 [SIGNOR; PMID 31160049]
P2RY11 (P2Y purinoceptor 11) activates GNA14 [SIGNOR; PMID 31160049]
P2RY13 (P2Y purinoceptor 13) activates GNA14 [SIGNOR; PMID 31160049]
P2RY14 (P2Y purinoceptor 14) activates GNA14 [SIGNOR; PMID 31160049]
PRLHR (Prolactin-releasing peptide receptor) activates GNA14 [SIGNOR; PMID 31160049]
PTAFR (Platelet-activating factor receptor) activates GNA14 [SIGNOR, Wang; PMID 31160049]
PTGER1 (Prostaglandin E2 receptor EP1 subtype) activates GNA14 [SIGNOR, Wang; PMID 31160049]
PTGFR (Prostaglandin F2-alpha receptor) activates GNA14 [SIGNOR, Wang; PMID 31160049]
S1PR2 (Sphingosine 1-phosphate receptor 2) activates GNA14 [SIGNOR; PMID 31160049]
S1PR3 (Sphingosine 1-phosphate receptor 3) activates GNA14 [SIGNOR; PMID 31160049]
TACR1 (Substance-P receptor) activates GNA14 [SIGNOR, Wang; PMID 31160049]
TACR2 (Substance-K receptor) activates GNA14 [SIGNOR, Wang; PMID 31160049]
TACR3 (Neuromedin-K receptor) activates GNA14 [SIGNOR, Wang; PMID 31160049]
TBXA2R (Thromboxane A2 receptor) activates GNA14 [SIGNOR; PMID 31160049]
UTS2R (Urotensin-2 receptor) activates GNA14 [SIGNOR; PMID 31160049]
Signalling regulators without a cited paper, each activates GNA14: AVPR1A, AVPR1B, ESR1, ESR2, GRM1, GRM5, LHCGR, LTB4R2, NTSR1, PRKACA, PTGER3, TRHR [Wang]
AR (Androgen receptor) regulates transcription of GNA14 [HTRIdb; PMID 20610535]
GLI3 (Transcription activator GLI3) represses transcription of GNA14 [Pavlidis2021; PMID 29415007]

Intercellular roles and location: intracellular
SIGNOR pathways: GPCR_HCC